A KEGG organism pathway
Organism: Homo sapiens (human) (Eukaryotes > Animals > Mammals > Primates)

[Interactions and regulation]
RSPO1 group (RSPO1, RSPO2, RSPO4, RSPO3) is linked to LGR4/LGR6/LGR5 (relation type not given).
RSPO1 group inhibits RNF43 and ZNRF3.
ZNRF3 inhibits FZD10 group (FZD10, FZD2, FZD5, FZD3, FZD1, FZD4, FZD6, FZD7, FZD8, FZD9).
FZD10 group acts indirectly on DVL1/DVL2/DVL3.
DVL1/DVL2/DVL3 inhibits GSK3B.
DVL1/DVL2/DVL3 binds CSNK2A1 group (CSNK2A1, CSNK2A2, CSNK2B, CSNK2A3).
GSK3B binds FRAT1/FRAT2.
GSK3B inhibits CTNNB1 by phosphorylation.
FRAT1/FRAT2 binds DVL1/DVL2/DVL3.
CTNNB1 activates LEF1 group (LEF1, TCF7, TCF7L2, TCF7L1).
LEF1 group induces expression of MYC, JUN, FOSL1, CCND1/CCND2/CCND3, PPARD and MMP7.
RNF43 inhibits FZD10 group.
PORCN activates WNT16 group (WNT16, WNT4, WNT1, WNT2, WNT3, WNT5A, WNT6, WNT7A, WNT7B, WNT8A, WNT8B, WNT10B, WNT11, WNT2B, WNT9A, WNT9B, WNT10A, WNT5B, WNT3A).
WNT16 group activates FZD10 group and LRP6/LRP5.
LRP6/LRP5 binds FZD10 group.
CER1 inhibits WNT16 group.
NOTUM inhibits WNT16 group.
SERPINF1 inhibits LRP6/LRP5.
FRZB group (FRZB, SFRP1, SFRP2, SFRP4, SFRP5) inhibits WNT16 group and FZD10 group.
CXXC4 inhibits DVL1/DVL2/DVL3.
PRKACA/PRKACB/PRKACG binds PSEN1.
PRKACA/PRKACB/PRKACG inhibits GSK3B.
PRKACA/PRKACB/PRKACG phosphorylates CTNNB1.
PSEN1 activates CTNNB1.
CSNK1A1L/CSNK1A1 binds AXIN1/AXIN2 and CTNNB1.
AXIN1/AXIN2 binds CSNK1E/TPTEP2-CSNK1E, DVL1/DVL2/DVL3, GSK3B, APC2/APC and CTNNB1.
APC2/APC binds CTNNB1 and DVL1/DVL2/DVL3.
LZTS2 inhibits CTNNB1.
MAP3K7 phosphorylates NLK.
NLK inhibits LEF1 group by phosphorylation.
CHD8 inhibits CTNNB1.
RUVBL1 binds LEF1 group and CTNNB1.
SMAD4 activates LEF1 group.
CREBBP/EP300 binds LEF1 group.
WIF1 inhibits WNT16 group.
DKK1/DKK4/DKK2 inhibits LRP6/LRP5.
SOST inhibits LRP6/LRP5.
BAMBI activates LRP6/LRP5 and FZD10 group by binding.
BAMBI activates DVL1/DVL2/DVL3.
APCDD1/APCDD1L inhibits WNT16 group and LRP6/LRP5.
NKD1/NKD2 activates DVL1/DVL2/DVL3.
NKD1/NKD2 inhibits DVL1/DVL2/DVL3.
DVL1/DVL2/DVL3 acts indirectly on RAC1/RAC2/RAC3.
DVL1/DVL2/DVL3 binds PRICKLE1 group (PRICKLE1, PRICKLE2, PRICKLE4, PRICKLE3).
PRICKLE1 group activates the complex of CELSR3/CELSR2/CELSR1 + VANGL2/VANGL1.
RAC1/RAC2/RAC3 activates MAPK8/MAPK9/MAPK10.
SENP2 inhibits DVL1/DVL2/DVL3.
TP53 acts indirectly on SIAH1.
SIAH1 binds CACYBP and CTNNB1.
CACYBP binds SKP1.
SKP1 binds TBL1X/TBL1XR1/TBL1Y.
TBL1X/TBL1XR1/TBL1Y binds APC2/APC.
TBL1X/TBL1XR1/TBL1Y ubiquitinates CTNNB1.
APC2/APC binds SKP1.
FBXW11/BTRC ubiquitinates CTNNB1.
FBXW11/BTRC binds SKP1.
SKP1 binds CUL1.
CUL1 binds RBX1.
CTNNBIP1 inhibits CTNNB1.
MCC inhibits CCAR2.
CCAR2 inhibits SIRT1.
SIRT1 inhibits CTNNB1.
SOX17 inhibits LEF1 group.
CTBP1/CTBP2 inhibits LEF1 group.
TLE7 group (TLE7, TLE1, TLE2, TLE3, TLE4, TLE6) inhibits LEF1 group.
CTNND2 inhibits LEF1 group.
RHOA acts indirectly on MAPK8/MAPK9/MAPK10.
RHOA dissociates from DAAM1/DAAM2.
RHOA activates ROCK2.
DAAM1/DAAM2 binds DVL1/DVL2/DVL3.
WNT5A/WNT11/WNT5B activates the complex of CELSR3/CELSR2/CELSR1 + FZD10 group.
The complex of CELSR3/CELSR2/CELSR1 + FZD10 group acts indirectly on DVL1/DVL2/DVL3.
FZD10 group binds GPC4, ROR1/ROR2 and RYK.
INVS binds DVL1/DVL2/DVL3.
WNT5A/WNT5B activates FZD10 group.
FZD10 group acts indirectly on PLCB1 group (PLCB1, PLCB2, PLCB3, PLCB4).
PLCB1 group is linked to CAMK2A group (CAMK2A, CAMK2B, CAMK2D, CAMK2G), PPP3CA group (PPP3CA, PPP3CB, PPP3CC, PPP3R1, PPP3R2) and PRKCA/PRKCB/PRKCG via Calcium cation.
PPP3CA group dephosphorylates NFATC1 group (NFATC1, NFATC2, NFATC3, NFATC4).

[Genes]
FRAT1 (10023): FRAT regulator of Wnt signaling pathway 1 [K03069]
TLE7 (102723796): TLE family member 7 [K04497]
TPTEP2-CSNK1E (102800317): TPTEP2-CSNK1E readthrough [K08960; EC 2.7.11.1]
APC2 (10297): APC regulator of Wnt signaling pathway 2 [K02085]
WIF1 (11197): Wnt inhibitory factor 1 [K01691]
FZD10 (11211): frizzled class receptor 10 [K02842]
CSNK1A1L (122011): casein kinase 1 alpha 1 like [K08957; EC 2.7.11.1]
CREBBP (1387): CREB binding lysine acetyltransferase [K04498; EC 2.3.1.48]
PRICKLE1 (144165): prickle planar cell polarity protein 1 [K04511]
CSNK1A1 (1452): casein kinase 1 alpha 1 [K08957; EC 2.7.11.1]
CSNK1E (1454): casein kinase 1 epsilon [K08960; EC 2.7.11.1]
CSNK2A1 (1457): casein kinase 2 alpha 1 [K03097; EC 2.7.11.1]
CSNK2A2 (1459): casein kinase 2 alpha 2 [K03097; EC 2.7.11.1]
CSNK2B (1460): casein kinase 2 beta [K03115]
NOTUM (147111): notum, palmitoleoyl-protein carboxylesterase [K19882; EC 3.1.1.98]
APCDD1 (147495): APC down-regulated 1 [K25812]
CTBP1 (1487): C-terminal binding protein 1 [K04496; EC 1.1.1.428]
CTBP2 (1488): C-terminal binding protein 2 [K04496; EC 1.1.1.428]
CTNNB1 (1499): catenin beta 1 [K02105]
CTNND2 (1501): catenin delta 2 [K23491]
APCDD1L (164284): APC down-regulated 1 like [K25812]
PRICKLE2 (166336): prickle planar cell polarity protein 2 [K04511]
DVL1 (1855): dishevelled segment polarity protein 1 [K02353]
DVL2 (1856): dishevelled segment polarity protein 2 [K02353]
DVL3 (1857): dishevelled segment polarity protein 3 [K02353]
CELSR3 (1951): cadherin EGF LAG seven-pass G-type receptor 3 [K04602]
CELSR2 (1952): cadherin EGF LAG seven-pass G-type receptor 2 [K04601]
EP300 (2033): EP300 lysine acetyltransferase [K04498; EC 2.3.1.48]
GPC4 (2239): glypican 4 [K08110]
ANKRD6 (22881): ankyrin repeat domain 6 [K21435]
DKK1 (22943): dickkopf Wnt signaling pathway inhibitor 1 [K02165]
DAAM1 (23002): dishevelled associated activator of morphogenesis 1 [K04512]
PLCB1 (23236): phospholipase C beta 1 [K05858; EC 3.1.4.11]
FBXW11 (23291): F-box and WD repeat domain containing 11 [K03362]
FRAT2 (23401): FRAT regulator of Wnt signaling pathway 2 [K03096]
SIRT1 (23411): sirtuin 1 [K11411; EC 2.3.1.286]
DAAM2 (23500): dishevelled associated activator of morphogenesis 2 [K04512]
FRZB (2487): frizzled related protein [K25481]
FZD2 (2535): frizzled class receptor 2 [K02235]
CBY1 (25776): chibby 1, beta catenin antagonist [K23402]
BAMBI (25805): BMP and activin membrane bound inhibitor [K10162]
CACYBP (27101): calcyclin binding protein [K04507]
DKK4 (27121): dickkopf Wnt signaling pathway inhibitor 4 [K02165]
DKK2 (27123): dickkopf Wnt signaling pathway inhibitor 2 [K02165]
INVS (27130): inversin [K19626]
CSNK2A3 (283106): casein kinase 2 alpha 3 [K03097; EC 2.7.11.1]
RSPO1 (284654): R-spondin 1 [K19471]
GSK3B (2932): glycogen synthase kinase 3 beta [K03083; EC 2.7.11.26]
PRICKLE4 (29964): prickle planar cell polarity protein 4 [K04511]
APC (324): APC regulator of Wnt signaling pathway [K02085]
RSPO2 (340419): R-spondin 2 [K23097]
RSPO4 (343637): R-spondin 4 [K23099]
JUN (3725): Jun proto-oncogene, AP-1 transcription factor subunit [K04448]
RHOA (387): ras homolog family member A [K04513]
PRICKLE3 (4007): prickle planar cell polarity protein 3 [K04511]
LRP6 (4040): LDL receptor related protein 6 [K03068]
LRP5 (4041): LDL receptor related protein 5 [K03068]
SMAD3 (4088): SMAD family member 3 [K23605]
SMAD4 (4089): SMAD family member 4 [K04501]
MCC (4163): MCC regulator of Wnt signaling pathway [K26734]
MMP7 (4316): matrix metallopeptidase 7 [K01397; EC 3.4.24.23]
CCDC88C (440193): coiled-coil and HOOK domain protein 88C [K25811]
MYC (4609): MYC proto-oncogene, bHLH transcription factor [K04377]
NFATC1 (4772): nuclear factor of activated T cells 1 [K04446]
NFATC2 (4773): nuclear factor of activated T cells 2 [K04446, K17332]
NFATC3 (4775): nuclear factor of activated T cells 3 [K04446, K17333]
NFATC4 (4776): nuclear factor of activated T cells 4 [K04446, K17334]
ROR1 (4919): receptor tyrosine kinase like orphan receptor 1 [K05122; EC 2.7.10.1]
ROR2 (4920): receptor tyrosine kinase like orphan receptor 2 [K05123; EC 2.7.10.1]
SOST (50964): sclerostin [K16834]
LEF1 (51176): lymphoid enhancer binding factor 1 [K04492]
WNT16 (51384): Wnt family member 16 [K01558]
NLK (51701): nemo like kinase [K04468; EC 2.7.11.24]
SERPINF1 (5176): serpin family F member 1 [K19614]
PLCB2 (5330): phospholipase C beta 2 [K05858; EC 3.1.4.11]
PLCB3 (5331): phospholipase C beta 3 [K05858; EC 3.1.4.11]
PLCB4 (5332): phospholipase C beta 4 [K05858; EC 3.1.4.11]
WNT4 (54361): Wnt family member 4 [K00408]
PPARD (5467): peroxisome proliferator activated receptor delta [K04504]
RNF43 (54894): ring finger protein 43 [K15694; EC 2.3.2.27]
PPP3CA (5530): protein phosphatase 3 catalytic subunit alpha [K04348; EC 3.1.3.16]
PPP3CB (5532): protein phosphatase 3 catalytic subunit beta [K04348; EC 3.1.3.16]
PPP3CC (5533): protein phosphatase 3 catalytic subunit gamma [K04348; EC 3.1.3.16]
PPP3R1 (5534): protein phosphatase 3 regulatory subunit B, alpha [K06268]
PPP3R2 (5535): protein phosphatase 3 regulatory subunit B, beta [K06268]
LGR4 (55366): leucine rich repeat containing G protein-coupled receptor 4 [K04309]
PRKACA (5566): protein kinase cAMP-activated catalytic subunit alpha [K04345; EC 2.7.11.11]
PRKACB (5567): protein kinase cAMP-activated catalytic subunit beta [K04345; EC 2.7.11.11]
PRKACG (5568): protein kinase cAMP-activated catalytic subunit gamma [K04345; EC 2.7.11.11]
PRKCA (5578): protein kinase C alpha [K02677; EC 2.7.11.13]
PRKCB (5579): protein kinase C beta [K02677, K19662; EC 2.7.11.13, 2.7.11.13]
PRKCG (5582): protein kinase C gamma [K02677, K19663; EC 2.7.11.13, 2.7.11.13]
MAPK8 (5599): mitogen-activated protein kinase 8 [K04440; EC 2.7.11.24]
MAPK9 (5601): mitogen-activated protein kinase 9 [K04440; EC 2.7.11.24]
MAPK10 (5602): mitogen-activated protein kinase 10 [K04440; EC 2.7.11.24]
PSEN1 (5663): presenilin 1 [K04505; EC 3.4.23.-]
CTNNBIP1 (56998): catenin beta interacting protein 1 [K04493]
VANGL2 (57216): VANGL planar cell polarity protein 2 [K04510]
CHD8 (57680): chromodomain helicase DNA binding protein 8 [K04494; EC 5.6.2.-]
CCAR2 (57805): cell cycle and apoptosis regulator 2 [K25816]
RAC1 (5879): Rac family small GTPase 1 [K04392]
RAC2 (5880): Rac family small GTPase 2 [K07860]
RAC3 (5881): Rac family small GTPase 3 [K07861]
SENP2 (59343): SUMO specific peptidase 2 [K03345; EC 3.4.22.68]
LGR6 (59352): leucine rich repeat containing G protein-coupled receptor 6 [K08399]
CCND1 (595): cyclin D1 [K04503]
RYK (6259): receptor like tyrosine kinase [K05128; EC 2.7.10.1]
SFRP1 (6422): secreted frizzled related protein 1 [K02166]
SFRP2 (6423): secreted frizzled related protein 2 [K02176]
SFRP4 (6424): secreted frizzled related protein 4 [K02185]
SFRP5 (6425): secreted frizzled related protein 5 [K02222]
SOX17 (64321): SRY-box transcription factor 17 [K04495]
SIAH1 (6477): siah E3 ubiquitin protein ligase 1 [K04506; EC 2.3.2.27]
PORCN (64840): porcupine O-acyltransferase [K00181; EC 2.3.1.250]
SKP1 (6500): S-phase kinase associated protein 1 [K03094]
MAP3K7 (6885): mitogen-activated protein kinase kinase kinase 7 [K04427; EC 2.7.11.25]
TBL1X (6907): transducin beta like 1 X-linked [K04508]
TCF7 (6932): transcription factor 7 [K02620]
TCF7L2 (6934): transcription factor 7 like 2 [K04491]
TLE1 (7088): TLE family member 1, transcriptional corepressor [K04497]
TLE2 (7089): TLE family member 2, transcriptional corepressor [K04497]
TLE3 (7090): TLE family member 3, transcriptional corepressor [K04497]
TLE4 (7091): TLE family member 4, transcriptional corepressor [K04497]
TP53 (7157): tumor protein p53 [K04451]
WNT1 (7471): Wnt family member 1 [K03209]
WNT2 (7472): Wnt family member 2 [K00182]
WNT3 (7473): Wnt family member 3 [K00312]
WNT5A (7474): Wnt family member 5A [K00444]
WNT6 (7475): Wnt family member 6 [K00445]
WNT7A (7476): Wnt family member 7A [K00572]
WNT7B (7477): Wnt family member 7B [K00572]
WNT8A (7478): Wnt family member 8A [K00714]
WNT8B (7479): Wnt family member 8B [K00714]
WNT10B (7480): Wnt family member 10B [K01357]
WNT11 (7481): Wnt family member 11 [K01384]
WNT2B (7482): Wnt family member 2B [K00182]
WNT9A (7483): Wnt family member 9A [K01064]
WNT9B (7484): Wnt family member 9B [K01064]
FZD5 (7855): frizzled class receptor 5 [K02375]
TBL1XR1 (79718): TBL1X/Y related 1 [K04508]
FZD3 (7976): frizzled class receptor 3 [K02329]
TLE6 (79816): TLE family member 6, subcortical maternal complex member [K04497]
CXXC4 (80319): CXXC finger protein 4 [K03344]
WNT10A (80326): Wnt family member 10A [K01357]
FOSL1 (8061): FOS like 1, AP-1 transcription factor subunit [K04502]
WNT5B (81029): Wnt family member 5B [K00444]
CAMK2A (815): calcium/calmodulin dependent protein kinase II alpha [K04515; EC 2.7.11.17]
CAMK2B (816): calcium/calmodulin dependent protein kinase II beta [K04515; EC 2.7.11.17]
CAMK2D (817): calcium/calmodulin dependent protein kinase II delta [K04515; EC 2.7.11.17]
CAMK2G (818): calcium/calmodulin dependent protein kinase II gamma [K04515; EC 2.7.11.17]
VANGL1 (81839): VANGL planar cell polarity protein 1 [K04510]
AXIN1 (8312): axin 1 [K02157]
AXIN2 (8313): axin 2 [K04385]
FZD1 (8321): frizzled class receptor 1 [K02432]
FZD4 (8322): frizzled class receptor 4 [K02354]
FZD6 (8323): frizzled class receptor 6 [K02376]
FZD7 (8324): frizzled class receptor 7 [K02432]
FZD8 (8325): frizzled class receptor 8 [K02375]
FZD9 (8326): frizzled class receptor 9 [K02842]
TCF7L1 (83439): transcription factor 7 like 1 [K04490]
ZNRF3 (84133): zinc and ring finger 3 [K16273; EC 2.3.2.27]
LZTS2 (84445): leucine zipper tumor suppressor 2 [K26471]
CUL1 (8454): cullin 1 [K03347]
RSPO3 (84870): R-spondin 3 [K23098]
NKD1 (85407): NKD inhibitor of Wnt signaling pathway 1 [K03213]
NKD2 (85409): NKD inhibitor of Wnt signaling pathway 2 [K03213]
LGR5 (8549): leucine rich repeat containing G protein-coupled receptor 5 [K04308]
RUVBL1 (8607): RuvB like AAA ATPase 1 [K04499; EC 5.6.2.4]
CCN4 (8840): cellular communication network factor 4 [K22471]
CCND2 (894): cyclin D2 [K10151]
BTRC (8945): beta-transducin repeat containing E3 ubiquitin protein ligase [K03362]
CCND3 (896): cyclin D3 [K10152]
WNT3A (89780): Wnt family member 3A [K00312]
TBL1Y (90665): transducin beta like 1 Y-linked [K04508]
CER1 (9350): cerberus 1, DAN family BMP antagonist [K01645]
ROCK2 (9475): Rho associated coiled-coil containing protein kinase 2 [K17388; EC 2.7.11.39]
CELSR1 (9620): cadherin EGF LAG seven-pass G-type receptor 1 [K04600]
RBX1 (9978): ring-box 1 [K03868; EC 2.3.2.32]

[Compounds on the reference map, across all species]
Calcium cation

The pathway described above: Wnt signaling pathway - Homo sapiens (human)
KEGG pathway hsa04310
Class: Environmental Information Processing > Signal transduction

Wnt proteins are secreted morphogens that are required for basic developmental processes, such as cell-fate specification, progenitor-cell proliferation and the control of asymmetric cell division, in many different species and organs. There are at least three different Wnt pathways: the canonical pathway, the planar cell polarity (PCP) pathway and the Wnt/Ca2+ pathway. In the canonical Wnt pathway, the major effect of Wnt ligand binding to its receptor is the stabilization of cytoplasmic beta-catenin through inhibition of the bea-catenin degradation complex. Beta-catenin is then free to enter the nucleus and activate Wnt-regulated genes through its interaction with TCF (T-cell factor) family transcription factors and concomitant recruitment of coactivators. Planar cell polarity (PCP) signaling leads to the activation of the small GTPases RHOA (RAS homologue gene-family member A) and RAC1, which activate the stress kinase JNK (Jun N-terminal kinase) and ROCK (RHO-associated coiled-coil-containing protein kinase 1) and leads to remodelling of the cytoskeleton and changes in cell adhesion and motility. WNT-Ca2+ signalling is mediated through G proteins and phospholipases and leads to transient increases in cytoplasmic free calcium that subsequently activate the kinase PKC (protein kinase C) and CAMKII (calcium calmodulin mediated kinase II) and the phosphatase calcineurin.

[Network elements]
Wnt signaling pathway, Canonical pathway (N00056): WNT -> (FZD+LRP5/6) -> (DVL+FRAT) -| (GSK3B+AXIN+APC) -| CTNNB1 -> TCF/LEF => (MYC,CCND1)
WNT5A-ROR signaling pathway (N01427): WNT5A -> (FZD,(ROR1,ROR2)) -> DVL
Wnt signaling modulation, LGR/RSPO (N01440): (RSPO+LGR4/5/6)) -| (ZNRF3,RNF43) -| FZD
Wnt signaling modulation, SOST/LRP4 (N01441): (SOST+LRP4) -| (FZD+LRP5/6)
Wnt signaling modulation, Wnt inhibitor (N01442): (SFRP,WIF1,CER1,NOTUM,TRABD2) -| WNT
Wnt signaling modulation, Wnt acylation (N01443): PORCN -> WNT
Wnt signaling pathway, PCP pathway (N02010): WNT5/11 -> (FZD3/6+CELSR) -> (DVL+ANKRD6) -> ((DAAM1,RHOA,ROCK),RAC)

[Drugs]
Blosozumab (USAN); Romosozumab (USAN); Vantictumab (USAN/INN); Umbralisib (USAN/INN); Umbralisib tosylate (USAN); Rosmantuzumab (USAN); Nirogacestat hydrobromide (USAN); Ipafricept (USAN/INN); Ozuriftamab (USAN); Ozuriftmab vedotin (USAN); Osugacestat (USAN/INN); Petosemtamab (USAN/INN); Foscenvivint (JAN/INN); Varegacestat (USAN/INN); Setrusumab (USAN/INN); Remigromig (USAN); Relzasertideg (USAN)

[Related pathways]
MAPK signaling pathway; Cell cycle; p53 signaling pathway; Ubiquitin mediated proteolysis; TGF-beta signaling pathway; Focal adhesion; Adherens junction; Alzheimer disease

[References]
Hatsell S et al. Beta-catenin and Tcfs in mammary development and cancer. J Mammary Gland Biol Neoplasia 8:145-58 (2003) doi:10.1023/A:1025944723047
Yang Y. Wnts and wing: Wnt signaling in vertebrate limb development and musculoskeletal morphogenesis. Birth Defects Res Part C Embryo Today 69:305-17 (2003) doi:10.1002/bdrc.10026
Kalderon D. Similarities between the Hedgehog and Wnt signaling pathways. Trends Cell Biol 12:523-31 (2002) doi:10.1016/S0962-8924(02)02388-7
Nusse R. Wnts and Hedgehogs: lipid-modified proteins and similarities in signaling mechanisms at the cell surface. Development 130:5297-305 (2003) doi:10.1242/dev.00821
Jope RS and Johnson GV. The glamour and gloom of glycogen synthase kinase-3. Trends Biochem Sci 29:95-102 (2004) doi:10.1016/j.tibs.2003.12.004
Veeman MT et al. A second canon. Functions and mechanisms of beta-catenin-independent Wnt signaling. Dev Cell 5:367-77 (2003) doi:10.1016/S1534-5807(03)00266-1
Sun TQ et al. PAR-1 is a Dishevelled-associated kinase and a positive regulator of Wnt signalling. Nat Cell Biol 3:628-36 (2001) doi:10.1038/35083016
Saito-Diaz K et al. The way Wnt works: Components and mechanism. Growth Factors 31:1-31 (2013) doi:10.3109/08977194.2012.752737
Carethers JM. Intersection of transforming growth factor-beta and Wnt signaling pathways in colorectal cancer and metastasis. Gastroenterology 137:33-6 (2009) doi:10.1053/j.gastro.2009.05.011
Lin Z et al. The pseudoreceptor BMP and activin membrane-bound inhibitor positively modulates Wnt/beta-catenin signaling. J Biol Chem 283:33053-8 (2008) doi:10.1074/jbc.M804039200
Niehrs C. The complex world of WNT receptor signalling. Nat Rev Mol Cell Biol 13:767-79 (2012) doi:10.1038/nrm3470
Abou Ziki MD and Mani A. Wnt signaling, a novel pathway regulating blood pressure? State of the art review. Atherosclerosis 262:171-178 (2017) doi:10.1016/j.atherosclerosis.2017.05.001
He Y et al. delta-Catenin interacts with LEF-1 and negatively regulates its transcriptional activity. Cell Biol Int 39:954-61 (2015) doi:10.1002/cbin.10465
Esaki N et al. The Daple-CK1epsilon complex regulates Dvl2 phosphorylation and canonical Wnt signaling. Biochem Biophys Res Commun 532:406-413 (2020) doi:10.1016/j.bbrc.2020.08.066
Yiew NKH et al. A novel role for the Wnt inhibitor APCDD1 in adipocyte differentiation: Implications for diet-induced obesity. J Biol Chem 292:6312-6324 (2017) doi:10.1074/jbc.M116.758078
